MNXR205521: reaction in the MetaNetX namespace

Reaction: trans-3-cis-8,11,14-eicosatetraenoyl-CoA (MNXM1560361) = (2E,8Z,11Z,14Z)-eicosatetraenoyl-CoA (MNXM165187)
Mass and charge balanced.
Compounds:
- trans-3-cis-8,11,14-eicosatetraenoyl-CoA (MNXM1560361; vmhM:CE5116), C41H62N7O17P3S, charge -4, SMILES CCCCCC=CCC=CCC=CCCCCC=CC(=O)SCCN=C([O-])CCN=C([O-])C(O)C(C)(C)COP(=O)(O)OP(=O)(O)OCC1OC(N2C=NC3=C(N)N=CN=C32)C(O)C1OP(=O)([O-])[O-]
- (2E,8Z,11Z,14Z)-eicosatetraenoyl-CoA (MNXM165187; chebi:76412), C41H62N7O17P3S, charge -4, SMILES CCCCC/C=C\C/C=C\C/C=C\CCCC/C=C/C(=O)SCCNC(=O)CCNC(=O)[C@H](O)C(C)(C)COP(=O)([O-])OP(=O)([O-])OC[C@H]1O[C@@H](N2C=NC3=C2N=CN=C3N)[C@H](O)[C@@H]1OP(=O)([O-])[O-]

The same reaction in each source database:
- VMH HMR_3447: trans-3-cis-8,11,14-eicosatetraenoyl-CoA => trans-2-cis,cis,cis-8,11,14-eicosatetraenoyl-CoA
- VMH RE3002X: trans-2-cis,cis,cis-8,11,14-eicosatetraenoyl-CoA => trans-3-cis-8,11,14-eicosatetraenoyl-CoA
